EC 5.3.1.22: Hydroxypyruvate isomerase (BRENDA)
Reaction: Hydroxypyruvate = 2-hydroxy-3-oxopropanoate
Class: Isomerases > Intramolecular oxidoreductases > Interconverting aldoses and ketoses, and related compounds
Synonyms: hydroxypyruvate ketol-isomerase, hydroxypyruvate isomerase, hyi, SCO6206
KEGG pathways: Glyoxylate and dicarboxylate metabolism

Protein in Metabacillus fastidiosus: strain DSM 83 [De Windt 1980]
Substrates and products in Metabacillus fastidiosus: Hydroxypyruvate -> 2-Hydroxy-3-oxopropanoate (r; product: r) [De Windt 1980]
Inhibitors (-) in Metabacillus fastidiosus: Cu2+ (0.1 mM, 57% inhibition) [De Windt 1980]; Fe2+ (0.1 mM, 18% inhibition) [De Windt 1980]; hydroxylamine (20 mM, 60% inhibition) [De Windt 1980]; iodoacetate (0.7 mM, 100% inhibition) [De Windt 1980]; NaCN (2.5 mM, 21% inhibition) [De Windt 1980]
KM in Metabacillus fastidiosus: 10 mM for Hydroxypyruvate [De Windt 1980]
Specific activity in Metabacillus fastidiosus: 3125 µmol/min/mg [De Windt 1980]
Subunits in Metabacillus fastidiosus: hexamer (6 * 45000, SDS-PAGE) [De Windt 1980]
Molecular weight in Metabacillus fastidiosus: 45000 Da (6 * 45000, SDS-PAGE) [De Windt 1980]; 265000 Da (gel filtration) [De Windt 1980]
pH optimum in Metabacillus fastidiosus: 6.6-7.4 [De Windt 1980]
pH range in Metabacillus fastidiosus: 5.4-8.5 (50% of maximal activity at pH 5.4 and 8.5) [De Windt 1980]
Temperature optimum in Metabacillus fastidiosus: 57 °C [De Windt 1980]
Thermal stability in Metabacillus fastidiosus: 67 °C (10 min stable) [De Windt 1980]
Stability in Metabacillus fastidiosus: loss of activity by vacuum dialysis at 4°C or by freezing [De Windt 1980]
Storage in Metabacillus fastidiosus: 4°C, stable for 1 month [De Windt 1980]

Protein in Streptomyces coelicolor: SCO6206 (Q9Z596) [Navone 2015]
Substrates and products in Streptomyces coelicolor: Hydroxypyruvate -> 2-Hydroxy-3-oxopropanoate [Navone 2015]
KM in Streptomyces coelicolor: 55 mM for Hydroxypyruvate (pH 7.0, 30°C) [Navone 2015]
Function in Streptomyces coelicolor: physiological function (among all genes from the allantoin pathway that are upregulated in the regulator AllR mutant, the Hyi gene encoding a hydroxypyruvate isomerase is responsible of the impairment of antibiotic production) [Navone 2015]
Expression in Streptomyces coelicolor: down-regulated (AllR is a negative regulator of the allantoin pathway, binding to the promoter regions of allantoin catabolic genes) [Navone 2015]
Names used in Streptomyces coelicolor: hyi [Navone 2015]; SCO6206 [Navone 2015]

Protein in Escherichia coli: studied in [Carvalho 2011]
Natural substrates and products in Escherichia coli: tartronic semialdehyde -> hydroxypyruvate [Carvalho 2011]
Names used in Escherichia coli: hydroxypyruvate isomerase [Carvalho 2011]; hyi [Carvalho 2011]

Protein in Streptomyces coelicolor ATCC BAA-471: SCO6206 (Q9Z596) [Navone 2015]
Substrates and products in Streptomyces coelicolor ATCC BAA-471: Hydroxypyruvate -> 2-Hydroxy-3-oxopropanoate [Navone 2015]

References:
[De Windt 1980] De Windt, F.E.; van der Drift, C. Purification and some properties of hydroxypyruvate isomerase of Bacillus fastidiosus (1980), Biochim. Biophys. Acta, 613, 556-562.
[Carvalho 2011] Carvalho, J.d.e..F.; Madgwick, P.J.; Powers, S.J.; Keys, A.J.; Lea, P.J.; Parry, M.A. An engineered pathway for glyoxylate metabolism in tobacco plants aimed to avoid the release of ammonia in photorespiration (2011), BMC Biotechnol., 11, 111.
[Navone 2015] Navone, L.; Macagno, J.P.; Licona-Cassani, C.; Marcellin, E.; Nielsen, L.K.; Gramajo, H.; Rodriguez, E. AllR controls the expression of Streptomyces coelicolor allantoin pathway genes (2015), Appl. Environ. Microbiol., 81, 6649-6659 .